Nr2e1 (MGI:MGI:1100526)
GO-CAM causal activity model. Organism: Mus musculus.

Annotated activities:
- Nr2e1 has DNA-binding transcription activator activity, RNA polymerase II-specific [PMID 19555662]
- Nr2e1 has DNA-binding transcription repressor activity, RNA polymerase II-specific; input S100b [PMID 14702088]
- Nr2e1 has DNA-binding transcription repressor activity, RNA polymerase II-specific [PMID 10706625]
- Nr2e1 has DNA-binding transcription repressor activity, RNA polymerase II-specific; input Gfap [PMID 14702088]
- Nr2e1 has DNA-binding transcription repressor activity, RNA polymerase II-specific; input Aqp4 [PMID 14702088]
- Nr2e1 has RNA polymerase II cis-regulatory region sequence-specific DNA binding; input Pten [PMID 16702404]
- Nr2e1 has RNA polymerase II cis-regulatory region sequence-specific DNA binding; input Plce1 [PMID 16702404]
- Nr2e1 acts causally upstream of or within negative regulation of neuron differentiation (occurs in brain) [PMID 14702088]
- Nr2e1 acts causally upstream of or within olfactory bulb development (results in development of main olfactory bulb) [PMID 12527005]
- Nr2e1 acts causally upstream of or within somatic stem cell population maintenance (occurs in brain; acts on population of neural stem cell) [PMID 14702088]
- Nr2e1 acts causally upstream of or within long-term synaptic potentiation [PMID 16289828]
- Nr2e1 acts causally upstream of or within amygdala development (results in development of amygdala) [PMID 12527005]
- Nr2e1 acts causally upstream of or within cerebral cortex development (results in development of piriform cortex) [PMID 12527005, PMID 16000615]
- Nr2e1 acts causally upstream of or within camera-type eye development (results in development of neural retina) [PMID 15371513]
- Nr2e1 acts causally upstream of or within somatic stem cell population maintenance (occurs in prosencephalon; acts on population of neural stem cell) [PMID 12527005]
- Nr2e1 acts causally upstream of or within negative regulation of transcription by RNA polymerase II (input Pten) [PMID 16702404]
- Nr2e1 acts causally upstream of or within cell fate commitment (occurs in cerebral cortex) [PMID 15229646]
- Nr2e1 acts causally upstream of or within social behavior [PMID 11997145]
- Nr2e1 acts causally upstream of or within negative regulation of transcription by RNA polymerase II (input S100b) [PMID 14702088]
- Nr2e1 acts causally upstream of or within cerebral cortex neuron differentiation (occurs in cortical layer II) [PMID 12902391]
- Nr2e1 acts causally upstream of or within cerebral cortex development (results in development of anterior commissure) [PMID 12527005, PMID 16000615]
- Nr2e1 acts causally upstream of or within cerebral cortex development (results in development of islands of Calleja) [PMID 12527005]
- Nr2e1 acts causally upstream of or within behavioral fear response [PMID 12527005]
- Nr2e1 acts causally upstream of or within regulation of timing of neuron differentiation (occurs in telencephalon) [PMID 15385616]
- Nr2e1 acts causally upstream of or within cerebral cortex development (results in development of retrohippocampal cortex) [PMID 12527005]
- Nr2e1 acts causally upstream of or within brain development [PMID 14994267]
- Nr2e1 acts causally upstream of or within layer formation in cerebral cortex [PMID 15385616]
- Nr2e1 acts causally upstream of or within somatic stem cell population maintenance (occurs in cerebral cortex; acts on population of neural stem cell) [PMID 12527005]
- Nr2e1 acts causally upstream of or within dentate gyrus development (results in development of dentate gyrus) [PMID 12527005]
- Nr2e1 acts causally upstream of or within regulation of dendrite morphogenesis [PMID 16289828]
- Nr2e1 acts causally upstream of or within negative regulation of neuron differentiation (occurs in telencephalon ventricular layer) [PMID 17901127]
- Nr2e1 acts causally upstream of or within glial cell migration (occurs in neural retina; results in movement of astrocyte) [PMID 15371513]
- Nr2e1 acts causally upstream of or within aggressive behavior [PMID 14994267]
- Nr2e1 acts causally upstream of or within negative regulation of transcription by RNA polymerase II (input Plce1) [PMID 16702404]
- Nr2e1 acts causally upstream of or within regulation of cellular component organization [PMID 16424942]
- Nr2e1 acts causally upstream of or within negative regulation of apoptotic process [PMID 16702404]
- Nr2e1 acts causally upstream of or within cerebral cortex neuron differentiation (occurs in cortical layer III) [PMID 12902391]
- Nr2e1 acts causally upstream of or within positive regulation of cell cycle [PMID 17901127]
- Nr2e1 acts causally upstream of or within cerebral cortex development (results in development of cortical layer III) [PMID 12527005, PMID 16000615]
- Nr2e1 acts causally upstream of or within negative regulation of transcription by RNA polymerase II [PMID 10706625]
- Nr2e1 acts causally upstream of or within forebrain generation of neurons [PMID 9394001]
- Nr2e1 acts causally upstream of or within negative regulation of neuron differentiation (occurs in retina) [PMID 16702404]
- Nr2e1 acts causally upstream of or within negative regulation of transcription by RNA polymerase II (input Gfap) [PMID 14702088]
- Nr2e1 acts causally upstream of or within negative regulation of neuron differentiation (occurs in cerebral cortex) [PMID 12527005]
- Nr2e1 acts causally upstream of or within somatic stem cell population maintenance (occurs in brain subventricular zone; acts on population of neural stem cell) [PMID 18794344]
- Nr2e1 acts causally upstream of or within visual perception [PMID 10706625]
- Nr2e1 acts causally upstream of or within cerebral cortex development (results in development of cortical layer II) [PMID 12527005, PMID 16000615]
- Nr2e1 acts causally upstream of or within anterior commissure morphogenesis [PMID 11997145]
- Nr2e1 acts causally upstream of or within cerebral cortex development (results in development of cerebral cortex) [PMID 11997145]
- Nr2e1 acts causally upstream of or within regulation of cell migration involved in sprouting angiogenesis [PMID 16424942]
- Nr2e1 acts causally upstream of or within positive regulation of cell population proliferation [PMID 14702088, PMID 16702404]
- Nr2e1 acts causally upstream of or within negative regulation of astrocyte differentiation [PMID 14702088]
- Nr2e1 acts causally upstream of or within negative regulation of neural precursor cell proliferation [PMID 12527005, PMID 15385616]
- Nr2e1 acts causally upstream of or within positive regulation of angiogenesis [PMID 16424942]
- Nr2e1 acts causally upstream of or within positive regulation of neural precursor cell proliferation [MGI:MGI:61253]
- Nr2e1 acts causally upstream of or within cerebral cortex development (results in development of barrel cortex) [PMID 15950290]
- Nr2e1 acts causally upstream of or within camera-type eye development (results in development of eye) [PMID 16000615]
- Nr2e1 acts causally upstream of or within retina development in camera-type eye (results in development of neural retina) [PMID 11997145]
- Nr2e1 acts causally upstream of or within extracellular matrix organization (occurs in retina) [PMID 16424942]
- Nr2e1 acts causally upstream of or within negative regulation of neuron differentiation (occurs in prosencephalon) [PMID 12527005]
- Nr2e1 acts causally upstream of or within negative regulation of transcription by RNA polymerase II (input Aqp4) [PMID 14702088]
- Nr2e1 acts causally upstream of or within cerebral cortex neuron differentiation (occurs in barrel cortex) [PMID 15950290]
- Nr2e1 has protein binding; input Atn1 [PMID 16702404]
Other statements:
- Nr2e1 (located in nucleus (part of telencephalon ventricular layer; part of neural stem cell)) [PMID 17901127]